SMD2 (SGD:S000004265)
GO-CAM causal activity model. Organism: Saccharomyces cerevisiae S288C.

Annotated activities:
- SMD2 has no recorded molecular function [no data found: GO_REF:0000015]
- SMD2 has no recorded biological process [no data found: GO_REF:0000015]
Other statements:
- SMD2 (part of U1 snRNP) [direct assay: PMID 9630245]
- SMD2 (part of U2-type prespliceosome) [direct assay: PMID 16618970]
- SMD2 (part of U4/U6 x U5 tri-snRNP complex) [direct assay: PMID 10377396]
- SMD2 (part of U5 snRNP) [direct assay: PMID 11720285]